Organism: Aspergillus chevalieri (Eurotium chevalieri)

Member: Physcion biosynthesis cluster O-methyltransferase, gene AcOMT, UniProt A0A7R7ZLE4, EC 2.1.1.-
  emodin + S-adenosyl-L-methionine => physcion + S-adenosyl-L-homocysteine [RHEA:76767] PMID:36648527
  Evidence for the pathway: experimental (PMID:36648527)
Member: Atrochrysone carboxylic acid synthase, gene AcPKS, UniProt A0A7R7ZK98, EC 2.3.1.-
  holo-[ACP] + 8 malonyl-CoA + 8 H(+) => (3R)-atrochrysone 2-carbonyl-[ACP] + 8 CO2 + 8 CoA + 2 H2O [RHEA:64232] PMID:36648527
  Evidence for the pathway: curator inference (PMID:36648527)
Member: Atrochrysone carboxyl ACP thioesterase, gene AcTE, UniProt A0A7R7ZLL0, EC 3.1.2.-
  (3R)-atrochrysone 2-carbonyl-[ACP] + H2O => (3R)-atrochrysone 2-carboxylate + holo-[ACP] + H(+) [RHEA:64236] PMID:36648527
  Cofactors: Zn(2+)
  Function: Atrochrysone carboxyl ACP thioesterase; part of the gene cluster that mediates the biosynthesis of physcion, a natural anthraquinone fungicide that can prevent plant fungal infections (PubMed:36648527). The pathway begins with the polyketide synthase AcPKS that condenses 8 malonyl-CoA units to synthesize atrochrysone thioester which is released from the synthase by the atrochrysone carboxyl ACP thioesterase AcTE that breaks the thioester bond and leads to free atrochrysone carboxylic acid (Probable). Spontaneous decarboxylation of atrochrysone carboxylic acid leads to the formation of atrochrysone. Then, atrochrysone undergoes spontaneous dehydration and oxidation, giving the products emodin anthrone and emodin. The O-methyltransferase AcOMT then methylates the C-6 hydroxyl of emodin to form physcion (Probable).
  Evidence for the pathway: curator inference (PMID:36648527)

Pathway: Secondary metabolite biosynthesis in Aspergillus chevalieri (Eurotium chevalieri).
